Pathway figure: Schematic overview of the WNT signaling pathway
Paper: Ovarian cancer stem cells and targeted therapy. Vahideh Keyvani, et al. J Ovarian Res. 2019;12:120. PMC6896744, F1
Possible Homo sapiens genes, matched automatically to the figure's text: LRP6, LRP5, APC, CTNNB1, MMP3, MMP7, ADAM10, TIAM1
Possible Mus musculus genes, matched automatically to the figure's text: Lrp6, Lrp5, Apc, Ctnnb1, Mmp3, Mmp7, Adam10, Tiam1, Myc, di, Bc1

Caption: Schematic overview of the WNT signaling pathway. Wnt binds to (triggers) the receptor. Axin is removed from the “destruction complex.” β-catenin transfers into the nucleus, binds to a transcription factor on DNA, and stimulates transcription of a protein. Binding of Wnt to the receptors Frizzled (Fz) and LRP6 primes to inhibition of β-catenin degradation. β-catenin in turn interrelates with members of the TCF/Lef-1 family of transcription factors to co-activate target gene transcription
